Organism: Homo sapiens

Regulation collected from pathway and interaction resources:
GATA1 (Erythroid transcription factor) inhibits [this gene product] [BioGRID, HINT, HPRD, InnateDB, SIGNOR, SPIKE, Wang; PMID 12202480, 10364157, 10411939, 10753833, 15676205]
JUN (Transcription factor Jun) activates [this gene product] [HINT, HPRD, InnateDB, SIGNOR; PMID 10411939, 12091339, 9681824, 12393465]
CSNK2A1 (Casein kinase II subunit alpha) acts on [this gene product] [phosphoELM; PMID 14966110, 19144319, 8456286]
GATA2 (Endothelial transcription factor GATA-2) inhibits [this gene product] [DIP, HINT, HPRD, InnateDB, IntAct, Lit-BM-17, SIGNOR; PMID 18250304, 10364157, 10411939]
CEBPA (CCAAT/enhancer-binding protein alpha) activates [this gene product] [BioGRID, HPRD, SPIKE; PMID 12091339, 10397723]
[this gene product] ([this gene product]) activates [this gene product] [SPIKE; PMID 15676205, 7478579]
CBFB+RUNX1 complex activates [this gene product] [SIGNOR; PMID 22012064]
FOS+JUN complex activates [this gene product] [SIGNOR; PMID 12393465]
GFI1 (Zinc finger protein Gfi-1) inhibits [this gene product] [SIGNOR; PMID 17197705]
GSK3B (Glycogen synthase kinase-3 beta) inhibits [this gene product] [PhosphoSite, SIGNOR; PMID 33188146]
KMT2A (Histone-lysine N-methyltransferase 2A) activates [this gene product] [SIGNOR; PMID 22012064]
MIR155HG (HSPA8-interacting micropeptide miPEP155) inhibits [this gene product] [SPIKE; PMID 18055230]
RB1 (Retinoblastoma-associated protein) inhibits [this gene product] [DIP, HPRD, Wang; PMID 8434021]
STAT3 (Signal transducer and activator of transcription 3) activates [this gene product] [SPIKE; PMID 11889125]
Signalling regulators without a cited paper, each inhibits [this gene product]: AURKB, CDK7 [KEGG]; E2F1, E2F2, E2F3, PAX5, RARA, RUNX1T1, TFDP1 [Wang]; FLT3, PML, RUNX1 [KEGG, Wang]
Signalling regulators without a cited paper, each activates [this gene product]: CSF2 [Wang]
[this gene product] ([this gene product]) induces transcription of [this gene product] [ExTRI, FANTOM4, NTNU.Curated, RegNetwork, SIGNOR, TFactS, TFe, TRED, DoRothEA confidence A; PMID 11114304, 11835402, 11997509, 12027437, 12032776, 12036891, 15767686, 1620109, 16254139, 17994017, 19818654, 19825991, 20431622, 20471086, 21297973, 21518930, 22105598, 22231443, 22291968, 22446486, 23575636, 23868921, 7478579, 7624145, 8242633, 8631937, 8663022, 8887557, 9211934, 9858537]
RUNX1 (Runt-related transcription factor 1) induces transcription of [this gene product] [ARACNe-GTEx, ExTRI, GEREDB, GOA, Pavlidis2021, SIGNOR, TRRUST, DoRothEA confidence A; PMID 12576332, 17994017, 18316480, 19208846, 19339695, 20972335, 23817177, 24037986]
CEBPA (CCAAT/enhancer-binding protein alpha) induces transcription of [this gene product] [ARACNe-GTEx, DoRothEA-A, ExTRI, FANTOM4, GEREDB, GOA, NTNU.Curated, PAZAR, SIGNOR, TRRUST, DoRothEA confidence A; PMID 12032776, 12949251, 14592841, 14636649, 17671233, 20972335, 24429361]
GATA2 (Endothelial transcription factor GATA-2) activates (majority of sources) or inhibits [this gene product] [ENCODE-distal, ExTRI, GEREDB, NTNU.Curated, SIGNOR, TRRUST, DoRothEA confidence D; PMID 16254139, 19491391, 19620289, 24583263]
JUN (Transcription factor Jun) induces transcription of [this gene product] [ENCODE-distal, ExTRI, GEREDB, RegNetwork, TRED, TRRUST, DoRothEA confidence A; PMID 10411939, 17283046, 9178763, 9988737]
SP1 (Transcription factor Sp1) induces transcription of [this gene product] [ExTRI, FANTOM4, RegNetwork, TRED, DoRothEA confidence A; PMID 10446912, 12706891, 22734486, 7478579]
FOSB+JUN complex induces transcription of [this gene product] [ExTRI, GEREDB, TRRUST; PMID 17283046, 9178763, 9988737]
FOSB+JUNB complex induces transcription of [this gene product] [ExTRI, GEREDB, TRRUST; PMID 17283046, 9178763, 9988737]
FOSB+JUND complex induces transcription of [this gene product] [ExTRI, GEREDB, TRRUST; PMID 17283046, 9178763, 9988737]
FOSL1+JUN complex induces transcription of [this gene product] [ExTRI, GEREDB, TRRUST; PMID 17283046, 9178763, 9988737]
FOSL1+JUNB complex induces transcription of [this gene product] [ExTRI, GEREDB, TRRUST; PMID 17283046, 9178763, 9988737]
FOSL1+JUND complex induces transcription of [this gene product] [ExTRI, GEREDB, TRRUST; PMID 17283046, 9178763, 9988737]
FOSL2+JUN complex induces transcription of [this gene product] [ExTRI, GEREDB, TRRUST; PMID 17283046, 9178763, 9988737]
FOSL2+JUNB complex induces transcription of [this gene product] [ExTRI, GEREDB, TRRUST; PMID 17283046, 9178763, 9988737]
FOSL2+JUND complex induces transcription of [this gene product] [ExTRI, GEREDB, TRRUST; PMID 17283046, 9178763, 9988737]
FOS+JUN complex induces transcription of [this gene product] [ExTRI, GEREDB, TRRUST; PMID 17283046, 9178763, 9988737]
FOS+JUNB complex induces transcription of [this gene product] [ExTRI, GEREDB, TRRUST; PMID 17283046, 9178763, 9988737]
FOS+JUND complex induces transcription of [this gene product] [ExTRI, GEREDB, TRRUST; PMID 17283046, 9178763, 9988737]
IKZF1 (DNA-binding protein Ikaros) induces transcription of [this gene product] [ExTRI, GEREDB, NTNU.Curated; PMID 19818654, 20207529, 22231443]
JUN complex induces transcription of [this gene product] [ExTRI, GEREDB, TRRUST; PMID 17283046, 9178763, 9988737]
JUNB complex induces transcription of [this gene product] [ExTRI, GEREDB, TRRUST; PMID 17283046, 9178763, 9988737]
JUNB+JUND complex induces transcription of [this gene product] [ExTRI, GEREDB, TRRUST; PMID 17283046, 9178763, 9988737]
JUND complex induces transcription of [this gene product] [ExTRI, GEREDB, TRRUST; PMID 17283046, 9178763, 9988737]
JUN+JUNB complex induces transcription of [this gene product] [ExTRI, GEREDB, TRRUST; PMID 17283046, 9178763, 9988737]
JUN+JUND complex induces transcription of [this gene product] [ExTRI, GEREDB, TRRUST; PMID 17283046, 9178763, 9988737]
CEBPE (CCAAT/enhancer-binding protein epsilon) represses transcription of [this gene product] [ExTRI, RegNetwork, TRED, TRRUST, DoRothEA confidence A; PMID 12032776, 12202480]
GATA1 (Erythroid transcription factor) represses transcription of [this gene product] [ExTRI, GEREDB, NTNU.Curated, TRRUST, DoRothEA confidence D; PMID 10753833, 19491391]
POU2F1 (POU domain, class 2, transcription factor 1) induces transcription of [this gene product] [ExTRI, FANTOM4, NTNU.Curated, RegNetwork, TRED, DoRothEA confidence A; PMID 16352814, 8663022]
POU2F2 (POU domain, class 2, transcription factor 2) induces transcription of [this gene product] [ARACNe-GTEx, FANTOM4, GEREDB, RegNetwork, TRED, TRRUST, DoRothEA confidence A; PMID 12592383, 16304050]
CEBPB (CCAAT/enhancer-binding protein beta) induces transcription of [this gene product] [ENCODE-distal, ExTRI, NTNU.Curated; PMID 16352814]
ETV2 (ETS translocation variant 2) induces transcription of [this gene product] [ExTRI, SIGNOR; PMID 24583263]
FOS (Protein c-Fos) represses transcription of [this gene product] [ENCODE-distal, TRRUST, DoRothEA confidence D; PMID 9988737]
HOXC13 (Homeobox protein Hox-C13) represses transcription of [this gene product] [TRRUST, DoRothEA confidence D; PMID 18076876]
KDM6A (Lysine-specific demethylase 6A) represses transcription of [this gene product] [SIGNOR; PMID 29736013]
MYCN (N-myc proto-oncogene protein) induces transcription of [this gene product] [NTNU.Curated; PMID 23554972]
SATB1 (DNA-binding protein SATB1) induces transcription of [this gene product] [GEREDB, TRRUST, DoRothEA confidence D; PMID 17694175]
hsa-miR-155-5p targets the mRNA of [this gene product] [miRTarBase, miRecords, ncRDeathDB; PMID 19386588, 25092144, 25288398]
hsa-miR-155* targets the mRNA of [this gene product] [ncRDeathDB; PMID 25092144]
hsa-miR-27a* targets the mRNA of [this gene product] [miRTarBase; PMID 34201504]
hsa-miR-34a targets the mRNA of [this gene product] [ncRDeathDB; PMID 21211043]
hsa-miR-34a* targets the mRNA of [this gene product] [ncRDeathDB; PMID 21211043]
hsa-miR-424-5p targets the mRNA of [this gene product] [miRTarBase; PMID 20972335]
hsa-miR-569 targets the mRNA of [this gene product] [miRTarBase; PMID 21360505]
Phosphorylation at Ser41 by GSK3B [PhosphoSite, SIGNOR; PMID 33188146]
Phosphorylation at Ser140 by GSK3B [PhosphoSite, SIGNOR; PMID 33188146]
Binding partners, no direction known: CEBPB [HPRD, SPIKE; PMID 7594592, 19632992]; CEBPD [DIP, HPRD, SPIKE; PMID 7594592]; CEBPE [HPRD, InnateDB; PMID 12202480]; ERG [HPRD, InnateDB; PMID 9681824]; FUS [HPRD, SPIKE; PMID 9478924, 16713569]; IRF1 [HINT, InnateDB; PMID 11483597, 9593745]; IRF4 [BioGRID, HINT, HPRD, Lit-BM-17; PMID 10022840, 12372320, 16272311]; NFATC1 [HPRD, NetPath; PMID 15304486]; SPIB [HPRD, SPIKE; PMID 10196196]; SSRP1 [DIP, HPRD; PMID 7594592]; TBP [BioGRID, DIP, HINT, HPRD, Wang; PMID 8434021, 14647463]

Intercellular roles and location: intracellular
SIGNOR pathways: Acute Myeloid Leukemia
NetPath pathways: Interleukin-3 (IL-3); Interleukin-4 (IL-4); Receptor activator of nuclear factor kappa-B ligand (RANKL)

Target: SPI1
Identifier: P17947
Protein name: Transcription factor PU.1